L-methionyl-[protein] + NADPH + O2 + H(+) = L-methionyl-S-oxide-[protein] + NADP(+) + H2O
Rhea reaction RHEA:49136

Left side:
- L-methionyl-[protein]: GENERIC:12313; reactive part L-methionine residue (CHEBI:16044)
- NADPH [NADPH(4−)]: CHEBI:57783; formula C21H26N7O17P3, charge -4; SMILES NC(=O)C1=CN([C@@H]2O[C@H](COP(=O)([O-])OP(=O)([O-])OC[C@H]3O[C@@H](n4cnc5c(N)ncnc54)[C@H](OP(=O)([O-])[O-])[C@@H]3O)[C@@H](O)[C@H]2O)C=CC1
- O2 [dioxygen]: CHEBI:15379; formula O2, charge 0; SMILES O=O
- H(+) [hydron]: CHEBI:15378; formula H, charge 1; SMILES [H+]
Right side:
- L-methionyl-S-oxide-[protein]: GENERIC:12316; reactive part L-methionine S-oxide residue (CHEBI:15989)
- NADP(+) [NADP(3−)]: CHEBI:58349; formula C21H25N7O17P3, charge -3; SMILES NC(=O)c1ccc[n+]([C@@H]2O[C@H](COP(=O)([O-])OP(=O)([O-])OC[C@H]3O[C@@H](n4cnc5c(N)ncnc54)[C@H](OP(=O)([O-])[O-])[C@@H]3O)[C@@H](O)[C@H]2O)c1
- H2O [water]: CHEBI:15377; formula H2O, charge 0; SMILES O
Reaction SMILES (left to right): *N[C@@H](CCSC)C(*)=O.NC(=O)C1=CN([C@@H]2O[C@H](COP(=O)([O-])OP(=O)([O-])OC[C@H]3O[C@@H](N4C=NC5=C4N=CN=C5N)[C@H](OP(=O)([O-])[O-])[C@@H]3O)[C@@H](O)[C@H]2O)C=CC1.O=O.[H+]>>*N[C@@H](CCS(C)=O)C(*)=O.NC(=O)C1=CC=C[N+]([C@@H]2O[C@H](COP(=O)([O-])OP(=O)([O-])OC[C@H]3O[C@@H](N4C=NC5=C4N=CN=C5N)[C@H](OP(=O)([O-])[O-])[C@@H]3O)[C@@H](O)[C@H]2O)=C1.[H]O[H]
Status: approved, chemically balanced.

Literature: PMID:24440334, PMID:22116028, PMID:23911929
